# HY5_CONFIRMED_AND_UNCONFIRMED

Organism: Arabidopsis thaliana
Source: PlantGSEA

Confirmed and Unconfirmed target genes of transcription factor: HY5

Confirmed and Unconfirmed target genes of transcription factor: HY5 according to Yilmaz et al: AGRIS: the Arabidopsis Gene Regulatory Information Server, an update. Nucleic acids research 2011, 39(Database issue):D1118-1122

Genes (258):
AT3G06160, BRL2, AAE7, AT1G69760, TCH3, AT1G55550, CCR4, CMPG1, AT1G16850, SZF1, ERD14, PUB23, FRB1, BBX28, LYK5, HSFA1E, MAPKKK14, MYB12, OPCL1, RHS19, MPC, AT1G24530, AT4G27250, LEA18, BPEp,
AT5G64550, FEI1, AT1G61890, AT1G80850, GPX7, AT5G47590, AT3G58930, XT1, AT1G57770, CBF1, GH9A1, AT1G52490, SYP122, AT5G57510, CPK28, AT3G05670, PAO1, DIP2, DREB26, ABCI20, NAC080, THIC, AT2G25460, AT1G27480, SRC2,
RRTF1, AT1G19000, TT4, AT1G72100, LDOX, CDC27a, AT4G29780, tny, RSH2, AT5G53310, MYB51, AT2G34330, PLP1, RDUF2, AT5G01300, ZAT11, FLS1, AT5G03000, CK1, MAM1, AT2G03300, POR C, TPPI, AT1G68620, CYS2,
COL9, NUDT21, VIM5, ABCI21, AT2G27660, AT2G35290, AT4G01610, AT5G41170, YUC5, AT5G45850, UPL2, AT3G10510, GEA6, AT5G51190, AT2G29670, AT3G04140, AT2G07180, NUDT4, ERF-1, UCP5, AT3G52740, AT1G01150, AT2G22880, CIPK20, AT3G02840,
ICL, AT3G15670, RHL41, AT2G28780, AT2G02870, AT3G55240, HVA22B, SCAR4, AT2G37530, SRO5, AT5G45630, AT5G41440, AT1G09480, PMEPCRF, NRT1.5, CRA1, DFR, AT1G19210, AT4G34150, AT5G49280, SQP2, AT3G56880, AT1G53820, AT1G11340, LECRKA4.2,
SIK1, AT2G41670, AT3G09010, J11, ERF8, AT3G61680, AT1G18740, AT5G15510, PGAZAT, ATGA2OX1, AT4G13010, HSFA6B, AT1G05080, RAV2, AT2G05160, PMT6, MYB59, RD20, AT1G78990, RBCS1A, PAR1, AT4G35030, ATPMEPCRD, AT2G34990, AT2G17830,
CYP94B3, AT5G42460, AT2G39650, AT2G36220, AT1G02810, ARL, RPN1A, AT1G68400, AT1G76600, CHI, FBS1, PERK12, AT5G52020, AT4G37230, AT5G55220, BLH6, PUB19, CML38, MYB74, SLOMO, BBX31, AT1G24140, TT5, AT1G77640, AT4G27280,
BME3, HBP1, bZIP58, ARO3, KCS12, AT3G50800, AT1G63190, RBCS3B, RD28, AT1G48220, TT7, ADR1, AT5G66650, CXE20, ACS8, AT5G17760, AT2G26860, AT3G62260, AT3G45580, MKK9, AT1G25400, TBL10, TRFL3, AT1G56660, AT1G20800,
DSPTP1, MPK1, CYP78A6, ALP, AT4G32190, INVH, DFL1, ANNAT4, AT4G33920, AT4G32800, AT3G01350, AT2G43590, AT5G65300, F3H, CYCP3;2, AT3G50850, AGC2-1, WRKY48, FUM2, DREB2A, AT2G25890, AT1G22750, AT3G46080, JAZ1, NCED9,
AT2G27080, CYP707A3, AT1G78850, RD26, CHIL, MAPKKK17, AT5G65260, SEX1, AT1G19380, AT5G02280, AT1G23980, HSFB2A, GLYI4, AT5G22670, AT3G17130, AT1G07135, LOX3, RGL2, AT3G01830, NCED3, NPR3, AT5G59930, AT2G15020, JAZ5, ABCG30,
EXO, CMPG2, AT4G27090, AT1G80130, AT5G55620, AT2G41640, AT3G13600, AT1G62780

Authors: Xijin Ge
Collection: TF
